Text mining of the figure suggests these Homo sapiens genes: RASA1, PAEP, FAS

Caption: To support proliferation, cells take up more glucose and amino acids such as glutamine, which provide the carbon and nitrogen sources for catabolic processes and biosynthetic reactions. The pentose phosphate pathway (blue) supports nucleotide biosynthesis and regenerates NADPH, which provides reducing power to biosynthetic and redox pathways. The hexosamine biosynthetic pathway (green) produces UDP-GlcNAc, which is important for the glycosylation reactions that regulate protein folding and function. While the glycerol backbone of phospholipids is synthesized via the glycolytic precursor dihydroxacetone phosphate (DHAP), the fatty acyl chains can be synthesized via carbon engendered in the Krebs cycle (brown). The serine biosynthesis pathway is also important not only for serine and glycine synthesis, but for the formation of methyl donors such as methylene tetrahydrofolate and for NADPH generation (yellow).
Paper: Bioenergetics and translational metabolism: Implications for genetics, physiology and precision medicine. Bradford G. Hill, et al. Biol Chem. ;401(1):3-29. PMC6944318, F2
Pathway figure: Bioenergetics and translational metabolism: Implications for genetics, physiology and precision medicine
